Calcitriol (made or released through CYP27B1)
Organism: Homo sapiens

Receptors in cell-cell communication lists:
1. VDR (Vitamin D3 receptor): listed by CellChatDB v2, CellPhoneDB v5; Calcitriol signalling; non-protein signaling; Signaling by Steroids; ligand-receptor